# GltC regulon

Organism: Geobacillus kaustophilus HTA426
Source: RegPrecise 3
Regulator type: Transcription factor
Regulation mode: activator
Size: 3 genes in 2 operons
Method: comparative genomics reconstruction; positions are relative to the first gene's start codon

Regulated operons:
- gltC. Site: ATATATAATTTAGAT at -58 (score 5.3). Genes: gltC (GK1430): Transcription activator of glutamate synthase, LysR family.
- gltA-gltB. Site: ATCTAAATTATATAT at -82 (score 5.3). Genes: gltA (GK1431): Glutamate synthase [NADPH] large chain (EC 1.4.1.13); gltB (GK1432): Glutamate synthase [NADPH] small chain (EC 1.4.1.13).

Biological process: Glutamate metabolism
Effector: Glutamate; 2-oxoglutarate; RocG, glutamate dehydrogenase
Regulator family: LysR
Regulator locus tag: GK1430
Regulog: GltC - Bacillales
